# 3-hydroxypropionyl-CoA synthase
EC 6.2.1.36
Class: Ligases > Forming carbon-sulfur bonds > Acid-thiol ligases
Systematic name: hydroxypropanoate:CoA ligase (AMP-forming)
Also called: 3-hydroxypropionyl-CoA synthetase (AMP-forming); 3-hydroxypropionate---CoA ligase

## Reaction
* 3-hydroxypropanoate + ATP + CoA = 3-hydroxypropanoyl-CoA + AMP + diphosphate

## Reactions in KEGG
* 3-Hydroxypropionyl-CoA + Diphosphate + AMP <=> 3-Hydroxypropanoate + CoA + ATP (R09286)

## Substrates
* 3-hydroxypropanoate; ATP; CoA

## Products
* 3-hydroxypropanoyl-CoA; AMP; diphosphate

## Pathways
* Carbon fixation pathways in prokaryotes (map00720)
* Metabolic pathways (map01100)
* Microbial metabolism in diverse environments (map01120)

## Comment
* Catalyses a step in the 3-hydroxypropanoate/4-hydroxybutanoate cycle, an autotrophic CO2 fixation pathway found in some thermoacidophilic archaea [1,2].The enzymes from Metallosphaera sedula and Sulfolobus tokodaii can also use propionate, acrylate, acetate, and butanoate as substrates [2], and are thus different from EC 6.2.1.17 (propionate---CoA ligase), which does not accept acetate or butanoate.

## Orthologs
* acrylyl-CoA reductase (NADPH) / 3-hydroxypropionyl-CoA dehydratase / 3-hydroxypropionyl-CoA synthetase (K14469)
* 3-hydroxypropionyl-coenzyme A synthetase (K15018)

## History
* EC 6.2.1.36 created 2009

## References
* Berg IA et al. A 3-hydroxypropionate/4-hydroxybutyrate autotrophic carbon dioxide assimilation pathway in Archaea. Science 318:1782-6 (2007) PMID:18079405
* Alber BE et al. 3-Hydroxypropionyl-coenzyme A synthetase from Metallosphaera sedula, an enzyme involved in autotrophic CO2 fixation. J Bacteriol 190:1383-9 (2008) PMID:18165310
